CID2950007
organism not stated, Comparative Toxicogenomics Database, MeSH C581055

CID2950007 results in decreased activity of protein:
- CDC42 (PMID 36625514)
